Pathway figure: Common metabolic pathways of NAD+ and NMN
Paper: Advances in the Synthesis and Physiological Metabolic Regulation of Nicotinamide Mononucleotide. Chuxiong Zheng, et al. Nutrients. 2024 Jul;16(14). PMC11279976, F2
Text mining of the figure suggests these Homo sapiens genes: NAPRT, NMNAT3, NMNAT1, NMNAT2, QPRT, ACMSD, CD38, NRK, NAMPT, NNMT

Caption: The common metabolic pathways of NAD+ and NMN. There are three major biosynthetic pathways of NAD+: the Preiss–Handler path-way (blue); the de novo synthesis pathway (green); and the salvage pathway (pink)
